Pias2 (MGI:MGI:1096566)
Organism: Mus musculus
Type: Gene Ontology causal activity model

Annotated activities:
- Pias2 has DNA binding [direct assay: PMID 9256341]
- Pias2 has SUMO transferase activity [direct assay: PMID 15767674]
- Pias2 acts causally upstream of or within DNA-templated transcription [direct assay: PMID 9256341]
- Pias2 acts causally upstream of or within positive regulation of DNA-templated transcription [direct assay: PMID 17623776]
- Pias2 acts causally upstream of or within regulation of transcription by RNA polymerase II [direct assay: PMID 9256341]
- Pias2 acts causally upstream of or within regulation of androgen receptor signaling pathway [sequence orthology: PMID 9920921]
- Pias2 acts causally upstream of or within regulation of osteoblast differentiation [mutant phenotype: PMID 17623776]
- Pias2 acts causally upstream of or within protein sumoylation [direct assay: PMID 15767674]
- Pias2 acts causally upstream of or within positive regulation of transcription by RNA polymerase II [direct assay: PMID 11104669]
- Pias2 has nuclear receptor binding [sequence orthology: PMID 9920921]
- Pias2 has protein binding; input Tbp [physical interaction: PMID 16522640]
- Pias2 has protein binding; input Egr2 [physical interaction: PMID 16675951]
- Pias2 has protein binding; input Dab2 [physical interaction: PMID 11104669]
Other statements:
- Pias2 (located in nuclear body) [direct assay: PMID 16675951]
- Pias2 (located in nucleus) [direct assay: PMID 16522640]
- Pias2 (located in nucleus) [sequence orthology: PMID 9920921]